Pathway figure: Stationed or Relocating: The Seesawing EMT/MET Determinants from Embryonic Development to Cancer Metastasis
Paper: PMC8472300
